L-methionine biosynthesis via salvage pathway in Actinobacillus pleuropneumoniae serotype 3 (strain JL03)

Class: Amino-acid biosynthesis

Sub-pathway: S-methyl-5-thio-alpha-D-ribose 1-phosphate from S-methyl-5'-thioadenosine (hydrolase route)
Step 1 of 2: 5'-methylthioadenosine/S-adenosylhomocysteine nucleosidase, gene mtnN (APJL_1670), UniProt B0BRW3, EC 3.2.2.9
  S-adenosyl-L-homocysteine + H2O = S-(5-deoxy-D-ribos-5-yl)-L-homocysteine + adenine [RHEA:17805]
  S-methyl-5'-thioadenosine + H2O = 5-(methylsulfanyl)-D-ribose + adenine [RHEA:13617]
  5'-deoxyadenosine + H2O => 5-deoxy-D-ribose + adenine [RHEA:29859]
  Function: Catalyzes the irreversible cleavage of the glycosidic bond in both 5'-methylthioadenosine (MTA) and S-adenosylhomocysteine (SAH/AdoHcy) to adenine and the corresponding thioribose, 5'-methylthioribose and S-ribosylhomocysteine, respectively. Also cleaves 5'-deoxyadenosine, a toxic by-product of radical S-adenosylmethionine (SAM) enzymes, into 5-deoxyribose and adenine.
  Evidence for the pathway: by sequence model
